Organism: Kosmotoga olearia (strain ATCC BAA-1733 / DSM 21960 / TBF 19.5.1)

Sub-pathway: adenosylcobalamin from cob(II)yrinate a,c-diamide
Step 7 of 7: Adenosylcobinamide-GDP ribazoletransferase, gene cobS (Kole_0456), UniProt C5CE71, EC 2.7.8.26
  alpha-ribazole + adenosylcob(III)inamide-GDP = adenosylcob(III)alamin + GMP + H(+) [RHEA:16049]
  alpha-ribazole 5'-phosphate + adenosylcob(III)inamide-GDP = adenosylcob(III)alamin 5'-phosphate + GMP + H(+) [RHEA:23560]
  Cofactors: Mg(2+)
  Location: Cell inner membrane; Multi-pass membrane protein
  Function: Joins adenosylcobinamide-GDP and alpha-ribazole to generate adenosylcobalamin (Ado-cobalamin). Also synthesizes adenosylcobalamin 5'-phosphate from adenosylcobinamide-GDP and alpha-ribazole 5'-phosphate.
  Evidence for the pathway: by sequence model

Pathway: adenosylcobalamin biosynthesis (cofactor biosynthesis) in Kosmotoga olearia (strain ATCC BAA-1733 / DSM 21960 / TBF 19.5.1).
